Causal activity model. Organism: Homo sapiens.

1. G protein-coupled receptor kinase activity, enabled by GRK2 [sequence similarity: GO_REF:0000024]
   input: C5AR1 [GO_REF:0000024]
   part of: desensitization of G protein-coupled receptor signaling pathway [GO_REF:0000024]
   provides input for step 4 (ARRB1 protein sequestering activity) [sequence similarity: GO_REF:0000024]; step 3 (ARRB2 protein sequestering activity) [sequence similarity: GO_REF:0000024]
2. G protein-coupled receptor kinase activity, enabled by GRK3 [sequence similarity: GO_REF:0000024]
   input: C5AR1 [GO_REF:0000024]
   part of: desensitization of G protein-coupled receptor signaling pathway [GO_REF:0000024]
   provides input for step 4 (ARRB1 protein sequestering activity) [sequence similarity: GO_REF:0000024]; step 3 (ARRB2 protein sequestering activity) [sequence similarity: GO_REF:0000024]
3. protein sequestering activity, enabled by ARRB2 [direct assay: PMID 37209686]
   input: C5AR1 [PMID 37209686]
   part of: desensitization of G protein-coupled receptor signaling pathway [PMID 37209686]
   directly negatively regulates (-) step 5 (C5AR1 complement component C5a receptor activity) [direct assay: PMID 37209686]
4. protein sequestering activity, enabled by ARRB1 [direct assay: PMID 37209686]
   input: C5AR1 [PMID 37209686]
   part of: desensitization of G protein-coupled receptor signaling pathway [PMID 37209686]
   directly negatively regulates (-) step 5 (C5AR1 complement component C5a receptor activity) [direct assay: PMID 37209686]
5. complement component C5a receptor activity, enabled by C5AR1 [direct assay: PMID 37169960]
   input: GNAI1 [PMID 37169960]
   occurs in: plasma membrane [PMID 12464600]
   part of: complement receptor mediated signaling pathway (part of adenylate cyclase-inhibiting G protein-coupled receptor signaling pathway) [PMID 37169960]

Gene products: ARRB1, ARRB2, C5AR1, GNAI1, GRK2, GRK3

Model: Desensitization of C5AR1-mediated signaling following phosphorylation by GRK2 or GRK3 (Human).